Tcf21 (MGI:MGI:1202715)
Organism: Mus musculus
Type: Gene Ontology causal activity model

Annotated activities:
- Tcf21 acts causally upstream of or within ureteric bud development [PMID 10572052]
- Tcf21 acts causally upstream of or within lung alveolus development [PMID 10572052]
- Tcf21 acts causally upstream of or within reproductive structure development [PMID 10572052]
- Tcf21 acts causally upstream of or within sex differentiation [PMID 15289436]
- Tcf21 acts causally upstream of or within lung vasculature development [PMID 10572052]
- Tcf21 acts causally upstream of or within epithelial cell differentiation [PMID 10572052]
- Tcf21 acts causally upstream of or within bronchiole development [PMID 10572052]
- Tcf21 acts causally upstream of or within respiratory system development [PMID 10572052]
- Tcf21 acts causally upstream of or within branching involved in ureteric bud morphogenesis [PMID 9507058]
- Tcf21 acts causally upstream of or within animal organ morphogenesis [PMID 10944221]
- Tcf21 acts causally upstream of or within lung morphogenesis [PMID 10572052]
- Tcf21 acts causally upstream of or within glomerulus development [PMID 10572052]
- Tcf21 acts causally upstream of or within morphogenesis of a branching structure [PMID 10572052]
- Tcf21 acts causally upstream of or within vasculature development [PMID 10572052]
- Tcf21 acts causally upstream of or within sex determination [PMID 10572052]
- Tcf21 acts causally upstream of or within kidney development [PMID 10572052]
- Tcf21 has protein binding; input Tcf3 [PMID 11591653]